Reaction: Anisodamine + CO2 + H(+) + succinate = 2-oxoglutarate + L-hyoscyamine + O2
Mass and charge balanced.
Compounds:
- Anisodamine (MNXM1106052; chebi:2735), C17H23NO4, charge 0, SMILES CN1C2C[C@H](OC(=O)[C@@H](CO)C3=CC=CC=C3)CC1[C@@H](O)C2
- CO2 (MNXM13; chebi:16526), CO2, charge 0, SMILES O=C=O
- H(+) (MNXM1; mnx:PROTON), H, charge 1, SMILES [H+]
- succinate (MNXM25; chebi:30031), C4H4O4, charge -2, SMILES O=C([O-])CCC(=O)[O-]
- 2-oxoglutarate (MNXM1368744; chebi:16810), C5H4O5, charge -2, SMILES O=C([O-])CCC(=O)C(=O)[O-]
- L-hyoscyamine (MNXM2759; chebi:58164), C17H24NO3, charge 1, SMILES C[NH+]1[C@@H]2CC[C@H]1C[C@@H](OC(=O)[C@H](CO)C1=CC=CC=C1)C2
- O2 (MNXM735438; chebi:15379), O2, charge 0, SMILES O=O

The same reaction in each source database:
- ModelSEED: O2 + 2-Oxoglutarate + Daturine = CO2 + Succinate + Anisodamine

Names: L-Hyoscyamine,2-oxoglytarate:oxygen oxidoreductase ((6S)-hydroxylating); R03812; hyoscyamine (6S)-dioxygenase
EC numbers: 1.14.11.11 (hyoscyamine (6S)-dioxygenase)
Source identifiers: ModelSEED rxn15429
MetaNetX MNXR192149
